Signed pathway graph from NCI-PID. Organism: Homo sapiens.

- GTP activates or gives rise to (+) CDC42/GTP; GDP; RAS family/GTP
- CDC42/GDP activates or gives rise to (+) GDP; CDC42/GTP
- RAS family/GDP activates or gives rise to (+) GDP; RAS family/GTP
- TSG101 activates or gives rise to (+) EGFR/EGFR/EGF/EGF; EGFR/EGFR/EGF/EGF/GRB2/SOS1
- VPS24 activates or gives rise to (+) EGFR/EGFR/EGF/EGF; EGFR/EGFR/EGF/EGF/GRB2/SOS1
- ZFYVE28 activates or gives rise to (+) EGFR/EGFR/EGF/EGF; EGFR/EGFR/EGF/EGF/GRB2/SOS1
- AMPH activates or gives rise to (+) EGFR/EGFR/EGF/EGF
- AP-2 adaptor complex activates or gives rise to (+) EGFR/EGFR/EGF/EGF/GRB2/CBL
- CBLB activates or gives rise to (+) EGFR/EGFR/EGF/EGF
- DMN1/GTP activates or gives rise to (+) EGFR/EGFR/EGF/EGF
- EPN1 activates or gives rise to (+) EGFR/EGFR/EGF/EGF
- ITSN1 activates or gives rise to (+) CBL
- LRIG1 activates or gives rise to (+) CBL
- RAB5/GTP activates or gives rise to (+) EGFR/EGFR/EGF/EGF
- SRC activates or gives rise to (+) FAK
- FAK activates or gives rise to (+) ARHGEF7
- STAMBP activates or gives rise to (+) EGFR/EGFR/EGF/EGF
- SYNJ1 activates or gives rise to (+) EGFR/EGFR/EGF/EGF
- USP8 activates or gives rise to (+) EGFR/EGFR/EGF/EGF
- Ubc4-5 family activates or gives rise to (+) EGFR/EGFR/EGF/EGF
- clathrin coat assembly activates or gives rise to (+) EGFR/EGFR/EGF/EGF/GRB2/CBL
- CBL activates or gives rise to (+) EGFR/EGFR/EGF/EGF; CIN85/Endophilin; ARHGEF7
- CBL/Sprouty2 is a complex of SPRY2, CBL
- ARHGEF7 activates or gives rise to (+) CDC42/GTP
- ARHGEF7 promotes (+) degradation (process)
- betaPIX/CDC42/GTP/CBL is a complex of CBL, ARHGEF7, CDC42/GTP
- CIN85/Endophilin activates or gives rise to (+) EGFR/EGFR/EGF/EGF; CIN85/Endophilin
- EPS15 activates or gives rise to (+) EGFR/EGFR/EGF/EGF/GRB2/CBL; EGFR/EGFR/EGF/EGF
- HGS activates or gives rise to (+) EGFR/EGFR/EGF/EGF; EGFR/EGFR/EGF/EGF/GRB2/SOS1
- EGFR/EGFR/EGF/EGF/GRB2/SOS1 is a complex of GRB2/SOS1, EGFR/EGFR/EGF/EGF
- EGFR/EGFR/EGF/EGF/GRB2/SOS1 activates or gives rise to (+) RAS family/GTP
- GRB2 is released or formed from EGFR/EGFR/EGF/EGF/GRB2/SOS1
- GRB2 promotes (+) degradation (process)
- SOS1 is released or formed from EGFR/EGFR/EGF/EGF/GRB2/SOS1
- SOS1 promotes (+) degradation (process)
- CBL/Ubc4-5 family activates or gives rise to (+) EGFR/EGFR/EGF/EGF
- EGFR/EGFR/EGF/EGF is a complex of EGFR/EGFR/EGF/EGF/GRB2/CBL
- EGFR/EGFR/EGF/EGF activates or gives rise to (+) EPS15; EPS15b; CBL/Ubc4-5 family; CBL; PI3K Class IA family; EGFR/EGFR/EGF/EGF
- EGFR is released or formed from EGFR/EGFR/EGF/EGF/GRB2/SOS1, EGFR/EGFR/EGF/EGF
- EGFR promotes (+) degradation (process)
- EGF is released or formed from EGFR/EGFR/EGF/EGF/GRB2/SOS1, EGFR/EGFR/EGF/EGF
- EGF promotes (+) degradation (process)
- EGFR/EGFR/EGF/EGF/p46 SHC is a complex of SHC1, EGFR/EGFR/EGF/EGF
- EGFR/EGFR/EGF/EGF/p46 SHC/GRB2/SOS1 is a complex of GRB2/SOS1, EGFR/EGFR/EGF/EGF/p46 SHC
- EGFR/EGFR/EGF/EGF/p46 SHC/GRB2/SOS1 activates or gives rise to (+) RAS family/GTP
- EGFR/EGFR/EGF/EGF/p52 SHC is a complex of p52 SHC, EGFR/EGFR/EGF/EGF
- EGFR/EGFR/EGF/EGF/p52 SHC/GRB2/SOS1 is a complex of GRB2/SOS1, EGFR/EGFR/EGF/EGF/p52 SHC
- EGFR/EGFR/EGF/EGF/p52 SHC/GRB2/SOS1 activates or gives rise to (+) RAS family/GTP
- RAS family/GTP activates or gives rise to (+) RAF1
- EPS15b activates or gives rise to (+) HGS
- EGFR/EGFR/EGF/EGF/GRB2/CBL is a complex of GRB2/CBL, EGFR/EGFR/EGF/EGF
- EGFR/EGFR/EGF/EGF/GRB2/CBL activates or gives rise to (+) EGFR/EGFR/EGF/EGF/GRB2/CBL
- GRB2/CBL is a complex of EGFR/EGFR/EGF/EGF/GRB2/CBL

Genes (25): AMPH, ARHGEF7, CBL, CBLB, CDC42, CHMP3, EGF, EGFR, EPN1, EPS15, GRB2, HGS, ITSN1, LRIG1, PTK2, RAF1, SHC1, SOS1, SPRY2, SRC, STAMBP, SYNJ1, TSG101, USP8, ZFYVE28

Pathway: Internalization of ErbB1